CSTF1: pathway-derived functional interactions
Reactome functional interaction network. Organism: Homo sapiens.

CSTF1 is acted on by [catalysis, same complex, shared input] CLP1, CPSF6, CPSF7, NUDT21, PCF11.
CSTF1 is functionally linked, without direction, to [same complex, shared input] ALYREF, BARD1, BRCA1, CHTOP, CPSF1, CPSF2, CPSF3, CPSF4, DDX39A, DDX39B, FIP1L1, NCBP1, NCBP2, PABPN1, PAPOLA, POLDIP3, SARNP, SYMPK, THOC1, THOC2, THOC3, THOC5, THOC6, THOC7, WDR33, ZC3H11A.
CSTF1 is functionally linked, without direction, to [same complex] AQR, BCAS2, BUD31, CASC3, CCAR1, CD2BP2, CDC40, CDC5L, CHERP, CRNKL1, CSTF2, CSTF2T, CSTF3, CTNNBL1, CWC15, CWC22, CWC25, CWC27, DDX23, DDX42, DDX46, DDX5, DHX15, DHX16, DHX38, DHX9, DNAJC8, EFTUD2, EIF4A3, ELAVL1, ELAVL2, FUS, GPKOW, GTF2F1, GTF2F2, HNRNPA0, HNRNPA1, HNRNPA2B1, HNRNPA3, HNRNPC, HNRNPD, HNRNPF, HNRNPH1, HNRNPH2, HNRNPK, HNRNPL, HNRNPM, HNRNPR, HNRNPU, HNRNPUL1, HSPA8, ISY1, MAGOH, MAGOHB, PCBP1, PCBP2, PHF5A, PLRG1, POLR2A, POLR2B, POLR2C, POLR2D, POLR2E, POLR2F, POLR2G, POLR2H, POLR2I, POLR2J, POLR2K, POLR2L, PPIE, PPIL1, PQBP1, PRCC, PRPF19, PRPF6, PRPF8, PTBP1, PUF60, RBM17, RBM22, RBM5, RBM8A, RBMX, RNPS1, SF3A1, SF3A2, SF3A3, SF3B1, SF3B2, SF3B3, SF3B4, SF3B5, SF3B6, SLU7, SMNDC1, SNRNP200, SNRNP40, SNRPA1, SNRPB, SNRPB2, SNRPD1, SNRPD2, SNRPD3, SNRPE, SNRPF, SNRPG, SNRPN, SNW1, SRRM1, SRRM2, SRRT, SRSF1, SRSF11, SRSF2, SRSF3, SRSF4, SRSF5, SRSF6, SRSF7, SRSF9, SUGP1, TXNL4A, U2AF1, U2AF1L4, U2AF2, U2SURP, UPF3B, WBP11, XAB2, YBX1.